Curated chemical-gene interactions, Comparative Toxicogenomics Database (part 9 of 14)
Organism: Homo sapiens

- [Gasoline results in increased abundance of [Particulate Matter co-treated with the compound]] which results in increased expression of NDUFAB1 mRNA (PMID 29432896)
- [[Gasoline co-treated with Ethanol] results in increased abundance of [Particulate Matter co-treated with the compound]] which results in decreased expression of NDUFAF2 mRNA (PMID 29432896)
- [[Gasoline co-treated with Ethanol] results in increased abundance of [Particulate Matter co-treated with the compound]] which results in increased expression of NDUFB11 mRNA (PMID 29432896)
- [[Gasoline co-treated with isobutyl alcohol] results in increased abundance of [Particulate Matter co-treated with the compound]] which results in decreased expression of NDUFB3 mRNA (PMID 29432896)
- [[Gasoline co-treated with isobutyl alcohol] results in increased abundance of [Particulate Matter co-treated with the compound]] which results in decreased expression of NDUFB4P12 mRNA (PMID 29432896)
- [[Gasoline co-treated with 1-Butanol] results in increased abundance of [Particulate Matter co-treated with the compound]] which results in decreased expression of NDUFB5 mRNA (PMID 29432896)
- [[Gasoline co-treated with Ethanol] results in increased abundance of [Particulate Matter co-treated with the compound]] which results in decreased expression of NDUFB5 mRNA (PMID 29432896)
- [[Gasoline co-treated with isobutyl alcohol] results in increased abundance of [Particulate Matter co-treated with the compound]] which results in decreased expression of NDUFB5 mRNA (PMID 29432896)
- [[Gasoline co-treated with isobutyl alcohol] results in increased abundance of [Particulate Matter co-treated with the compound]] which results in decreased expression of NDUFB6 mRNA (PMID 29432896)
- [[Gasoline co-treated with Ethanol] results in increased abundance of [Particulate Matter co-treated with the compound]] which results in decreased expression of NDUFS4 mRNA (PMID 29432896)
- [[Gasoline co-treated with 1-Butanol] results in increased abundance of [Particulate Matter co-treated with the compound]] which results in increased expression of NECTIN2 mRNA (PMID 29432896)
- [[Gasoline co-treated with 1-Butanol] results in increased abundance of [Particulate Matter co-treated with the compound]] which results in increased expression of NEDD4L mRNA (PMID 29432896)
- [[Gasoline co-treated with Ethanol] results in increased abundance of [Particulate Matter co-treated with the compound]] which results in increased expression of NEDD4L mRNA (PMID 29432896)
- [[Gasoline co-treated with isobutyl alcohol] results in increased abundance of [Particulate Matter co-treated with the compound]] which results in decreased expression of NELFE mRNA (PMID 29432896)
- [Gasoline results in increased abundance of [Particulate Matter co-treated with the compound]] which results in increased expression of NET1 mRNA (PMID 29432896)
- [[Gasoline co-treated with isobutyl alcohol] results in increased abundance of [Particulate Matter co-treated with the compound]] which results in decreased expression of NEU1 mRNA (PMID 29432896)
- [Gasoline results in increased abundance of [Particulate Matter co-treated with the compound]] which results in decreased expression of NEU1 mRNA (PMID 29432896)
- [Gasoline results in increased abundance of [Particulate Matter co-treated with the compound]] which results in increased expression of NFIX mRNA (PMID 29432896)
- [[Gasoline co-treated with 1-Butanol] results in increased abundance of [Particulate Matter co-treated with the compound]] which results in increased expression of NKIRAS2 mRNA (PMID 29432896)
- [[Gasoline co-treated with Ethanol] results in increased abundance of [Particulate Matter co-treated with the compound]] which results in increased expression of NKIRAS2 mRNA (PMID 29432896)
- [[Gasoline co-treated with isobutyl alcohol] results in increased abundance of [Particulate Matter co-treated with the compound]] which results in increased expression of NKIRAS2 mRNA (PMID 29432896)
- [Gasoline results in increased abundance of [Particulate Matter co-treated with the compound]] which results in increased expression of NKIRAS2 mRNA (PMID 29432896)
- [[Gasoline co-treated with 1-Butanol] results in increased abundance of [Particulate Matter co-treated with the compound]] which results in decreased expression of NME1 mRNA (PMID 29432896)
- [[Gasoline co-treated with isobutyl alcohol] results in increased abundance of [Particulate Matter co-treated with the compound]] which results in decreased expression of NOL6 mRNA (PMID 29432896)
- Calcium affects the reaction [the compound results in increased expression of and results in increased activity of NOS3 protein] (PMID 15183461)
- the compound results in increased expression of and results in increased activity of NOS3 protein (PMID 15183461)
- [[Gasoline co-treated with 1-Butanol] results in increased abundance of [Particulate Matter co-treated with the compound]] which results in increased expression of NPEPL1 mRNA (PMID 29432896)
- [[Gasoline co-treated with 1-Butanol] results in increased abundance of [Particulate Matter co-treated with the compound]] which results in increased expression of NPIPA1 mRNA (PMID 29432896)
- [[Gasoline co-treated with Ethanol] results in increased abundance of [Particulate Matter co-treated with the compound]] which results in increased expression of NPIPA1 mRNA (PMID 29432896)
- [Gasoline results in increased abundance of [Particulate Matter co-treated with the compound]] which results in increased expression of NPIPA1 mRNA (PMID 29432896)
- [[Gasoline co-treated with 1-Butanol] results in increased abundance of [Particulate Matter co-treated with the compound]] which results in increased expression of NPIPB11 mRNA (PMID 29432896)
- [[Gasoline co-treated with Ethanol] results in increased abundance of [Particulate Matter co-treated with the compound]] which results in increased expression of NPIPB11 mRNA (PMID 29432896)
- [Gasoline results in increased abundance of [Particulate Matter co-treated with the compound]] which results in increased expression of NPIPB11 mRNA (PMID 29432896)
- [Gasoline results in increased abundance of [Particulate Matter co-treated with the compound]] which results in increased expression of NPIPB12 mRNA (PMID 29432896)
- [Gasoline results in increased abundance of [Particulate Matter co-treated with the compound]] which results in increased expression of NPIPB13 mRNA (PMID 29432896)
- [[Gasoline co-treated with 1-Butanol] results in increased abundance of [Particulate Matter co-treated with the compound]] which results in increased expression of NPIPB2 mRNA (PMID 29432896)
- [[Gasoline co-treated with Ethanol] results in increased abundance of [Particulate Matter co-treated with the compound]] which results in increased expression of NPIPB2 mRNA (PMID 29432896)
- [Gasoline results in increased abundance of [Particulate Matter co-treated with the compound]] which results in increased expression of NPIPB2 mRNA (PMID 29432896)
- [Gasoline results in increased abundance of [Particulate Matter co-treated with the compound]] which results in increased expression of NPIPB3 mRNA (PMID 29432896)
- [[Gasoline co-treated with Ethanol] results in increased abundance of [Particulate Matter co-treated with the compound]] which results in increased expression of NPIPB8 mRNA (PMID 29432896)
- [Gasoline results in increased abundance of [Particulate Matter co-treated with the compound]] which results in increased expression of NPIPB8 mRNA (PMID 29432896)
- [[Gasoline co-treated with 1-Butanol] results in increased abundance of [Particulate Matter co-treated with the compound]] which results in increased expression of NPLOC4 mRNA (PMID 29432896)
- [[Gasoline co-treated with Ethanol] results in increased abundance of [Particulate Matter co-treated with the compound]] which results in increased expression of NPLOC4 mRNA (PMID 29432896)
- [[Gasoline co-treated with 1-Butanol] results in increased abundance of [Particulate Matter co-treated with the compound]] which results in decreased expression of NPM1P35 mRNA (PMID 29432896)
- [[Gasoline co-treated with Ethanol] results in increased abundance of [Particulate Matter co-treated with the compound]] which results in decreased expression of NPM1P35 mRNA (PMID 29432896)
- [[Gasoline co-treated with isobutyl alcohol] results in increased abundance of [Particulate Matter co-treated with the compound]] which results in decreased expression of NPM3 mRNA (PMID 29432896)
- [Gasoline results in increased abundance of [Particulate Matter co-treated with the compound]] which results in decreased expression of NPR3 mRNA (PMID 29432896)
- [[Gasoline co-treated with 1-Butanol] results in increased abundance of [Particulate Matter co-treated with the compound]] which results in increased expression of NPTX1 mRNA (PMID 29432896)
- [[Gasoline co-treated with Ethanol] results in increased abundance of [Particulate Matter co-treated with the compound]] which results in increased expression of NPTX1 mRNA (PMID 29432896)
- [[Gasoline co-treated with isobutyl alcohol] results in increased abundance of [Particulate Matter co-treated with the compound]] which results in increased expression of NPTX1 mRNA (PMID 29432896)
- [Gasoline results in increased abundance of [Particulate Matter co-treated with the compound]] which results in increased expression of NPTX1 mRNA (PMID 29432896)
- [[Gasoline co-treated with 1-Butanol] results in increased abundance of [Particulate Matter co-treated with the compound]] which results in increased expression of NQO1 mRNA (PMID 29432896)
- NQO1 gene polymorphism affects the susceptibility to the compound (PMID 15061915)
- [[Gasoline co-treated with 1-Butanol] results in increased abundance of [Particulate Matter co-treated with the compound]] which results in increased expression of NRG1 mRNA (PMID 29432896)
- [Gasoline results in increased abundance of [Particulate Matter co-treated with the compound]] which results in increased expression of NRG1 mRNA (PMID 29432896)
- [[Gasoline co-treated with 1-Butanol] results in increased abundance of [Particulate Matter co-treated with the compound]] which results in decreased expression of NSDHL mRNA (PMID 29432896)
- [Gasoline results in increased abundance of [Particulate Matter co-treated with the compound]] which results in decreased expression of NSDHL mRNA (PMID 29432896)
- [[Gasoline co-treated with Ethanol] results in increased abundance of [Particulate Matter co-treated with the compound]] which results in decreased expression of NSL1 mRNA (PMID 29432896)
- [[Gasoline co-treated with isobutyl alcohol] results in increased abundance of [Particulate Matter co-treated with the compound]] which results in decreased expression of NSL1 mRNA (PMID 29432896)
- [[Gasoline co-treated with 1-Butanol] results in increased abundance of [Particulate Matter co-treated with the compound]] which results in increased expression of NSUN5 mRNA (PMID 29432896)
- [[Gasoline co-treated with Ethanol] results in increased abundance of [Particulate Matter co-treated with the compound]] which results in increased expression of NSUN5 mRNA (PMID 29432896)
- [[Gasoline co-treated with Ethanol] results in increased abundance of [Particulate Matter co-treated with the compound]] which results in increased expression of NUDT14 mRNA (PMID 29432896)
- [Gasoline results in increased abundance of [Particulate Matter co-treated with the compound]] which results in increased expression of NUDT14 mRNA (PMID 29432896)
- [[Gasoline co-treated with isobutyl alcohol] results in increased abundance of [Particulate Matter co-treated with the compound]] which results in decreased expression of NUDT2 mRNA (PMID 29432896)
- [[Gasoline co-treated with isobutyl alcohol] results in increased abundance of [Particulate Matter co-treated with the compound]] which results in decreased expression of NUFIP2 mRNA (PMID 29432896)
- [Gasoline results in increased abundance of [Particulate Matter co-treated with the compound]] which results in increased expression of NUMA1 mRNA (PMID 29432896)
- [Gasoline results in increased abundance of [Particulate Matter co-treated with the compound]] which results in decreased expression of NUP35 mRNA (PMID 29432896)
- [[Gasoline co-treated with Ethanol] results in increased abundance of [Particulate Matter co-treated with the compound]] which results in increased expression of OGFOD3 mRNA (PMID 29432896)
- [[Gasoline co-treated with Ethanol] results in increased abundance of [Particulate Matter co-treated with the compound]] which results in decreased expression of OIP5 mRNA (PMID 29432896)
- [Gasoline results in increased abundance of [Particulate Matter co-treated with the compound]] which results in decreased expression of OLFML2A mRNA (PMID 29432896)
- [Gasoline results in increased abundance of [Particulate Matter co-treated with the compound]] which results in increased expression of ORC6 mRNA (PMID 29432896)
- [[Gasoline co-treated with isobutyl alcohol] results in increased abundance of [Particulate Matter co-treated with the compound]] which results in decreased expression of OSBP mRNA (PMID 29432896)
- [[Gasoline co-treated with Ethanol] results in increased abundance of [Particulate Matter co-treated with the compound]] which results in decreased expression of OSBPL9 mRNA (PMID 29432896)
- [[Gasoline co-treated with 1-Butanol] results in increased abundance of [Particulate Matter co-treated with the compound]] which results in decreased expression of OSGEP mRNA (PMID 29432896)
- [Gasoline results in increased abundance of [Particulate Matter co-treated with the compound]] which results in decreased expression of OSGEP mRNA (PMID 29432896)
- [[Gasoline co-treated with 1-Butanol] results in increased abundance of [Particulate Matter co-treated with the compound]] which results in decreased expression of OSR1 mRNA (PMID 29432896)
- [[Gasoline co-treated with Ethanol] results in increased abundance of [Particulate Matter co-treated with the compound]] which results in decreased expression of OSR1 mRNA (PMID 29432896)
- [[Gasoline co-treated with isobutyl alcohol] results in increased abundance of [Particulate Matter co-treated with the compound]] which results in decreased expression of OST4 mRNA (PMID 29432896)
- [[Gasoline co-treated with Ethanol] results in increased abundance of [Particulate Matter co-treated with the compound]] which results in decreased expression of PAAF1 mRNA (PMID 29432896)
- [[Gasoline co-treated with 1-Butanol] results in increased abundance of [Particulate Matter co-treated with the compound]] which affects the expression of PABPC1L mRNA (PMID 29432896)
- [[Gasoline co-treated with isobutyl alcohol] results in increased abundance of [Particulate Matter co-treated with the compound]] which results in decreased expression of PABPC1L mRNA (PMID 29432896)
- [[Gasoline co-treated with 1-Butanol] results in increased abundance of [Particulate Matter co-treated with the compound]] which results in decreased expression of PAGR1 mRNA (PMID 29432896)
- [[Gasoline co-treated with Ethanol] results in increased abundance of [Particulate Matter co-treated with the compound]] which results in decreased expression of PAGR1 mRNA (PMID 29432896)
- [[Gasoline co-treated with Ethanol] results in increased abundance of [Particulate Matter co-treated with the compound]] which results in decreased expression of PAIP2 mRNA (PMID 29432896)
- [[Gasoline co-treated with isobutyl alcohol] results in increased abundance of [Particulate Matter co-treated with the compound]] which results in decreased expression of PAK1IP1 mRNA (PMID 29432896)
- [[Gasoline co-treated with Ethanol] results in increased abundance of [Particulate Matter co-treated with the compound]] which results in increased expression of PAM16 mRNA (PMID 29432896)
- [[Gasoline co-treated with 1-Butanol] results in increased abundance of [Particulate Matter co-treated with the compound]] which results in decreased expression of PAQR4 mRNA (PMID 29432896)
- [[Gasoline co-treated with isobutyl alcohol] results in increased abundance of [Particulate Matter co-treated with the compound]] which results in increased expression of PBDC1 mRNA (PMID 29432896)
- [[Gasoline co-treated with isobutyl alcohol] results in increased abundance of [Particulate Matter co-treated with the compound]] which results in decreased expression of PCCB mRNA (PMID 29432896)
- [[Gasoline co-treated with 1-Butanol] results in increased abundance of [Particulate Matter co-treated with the compound]] which results in decreased expression of PCID2 mRNA (PMID 29432896)
- [[Gasoline co-treated with 1-Butanol] results in increased abundance of [Particulate Matter co-treated with the compound]] which results in increased expression of PCK2 mRNA (PMID 29432896)
- [[Gasoline co-treated with Ethanol] results in increased abundance of [Particulate Matter co-treated with the compound]] which results in increased expression of PCK2 mRNA (PMID 29432896)
- [Gasoline results in increased abundance of [Particulate Matter co-treated with the compound]] which results in increased expression of PCK2 mRNA (PMID 29432896)
- [Gasoline results in increased abundance of [Particulate Matter co-treated with the compound]] which results in decreased expression of PCNX1 mRNA (PMID 29432896)
- [[Gasoline co-treated with 1-Butanol] results in increased abundance of [Particulate Matter co-treated with the compound]] which results in decreased expression of PCSK9 mRNA (PMID 29432896)
- [Gasoline results in increased abundance of [Particulate Matter co-treated with the compound]] which results in decreased expression of PCYT2 mRNA (PMID 29432896)
- [[Gasoline co-treated with 1-Butanol] results in increased abundance of [Particulate Matter co-treated with the compound]] which results in decreased expression of PDE4C mRNA (PMID 29432896)
- [[Gasoline co-treated with Ethanol] results in increased abundance of [Particulate Matter co-treated with the compound]] which results in decreased expression of PDHB mRNA (PMID 29432896)
- [[Gasoline co-treated with isobutyl alcohol] results in increased abundance of [Particulate Matter co-treated with the compound]] which results in increased expression of PDIA4 mRNA (PMID 29432896)
- [[Gasoline co-treated with 1-Butanol] results in increased abundance of [Particulate Matter co-treated with the compound]] which results in increased expression of PDXP mRNA (PMID 29432896)
- [[Gasoline co-treated with 1-Butanol] results in increased abundance of [Particulate Matter co-treated with the compound]] which results in decreased expression of PEG10 mRNA (PMID 29432896)
- [[Gasoline co-treated with Ethanol] results in increased abundance of [Particulate Matter co-treated with the compound]] which results in decreased expression of PEG10 mRNA (PMID 29432896)
- [[Gasoline co-treated with 1-Butanol] results in increased abundance of [Particulate Matter co-treated with the compound]] which results in decreased expression of PFKFB4 mRNA (PMID 29432896)
- [[Gasoline co-treated with Ethanol] results in increased abundance of [Particulate Matter co-treated with the compound]] which results in decreased expression of PFKFB4 mRNA (PMID 29432896)
- [[Gasoline co-treated with isobutyl alcohol] results in increased abundance of [Particulate Matter co-treated with the compound]] which results in decreased expression of PFKFB4 mRNA (PMID 29432896)
- [Gasoline results in increased abundance of [Particulate Matter co-treated with the compound]] which results in decreased expression of PFKFB4 mRNA (PMID 29432896)
- [[Gasoline co-treated with 1-Butanol] results in increased abundance of [Particulate Matter co-treated with the compound]] which results in increased expression of PFKP mRNA (PMID 29432896)
- [[Gasoline co-treated with 1-Butanol] results in increased abundance of [Particulate Matter co-treated with the compound]] which results in increased expression of PFN2 mRNA (PMID 29432896)
- [[Gasoline co-treated with 1-Butanol] results in increased abundance of [Particulate Matter co-treated with the compound]] which results in increased expression of PGLS mRNA (PMID 29432896)
- [[Gasoline co-treated with Ethanol] results in increased abundance of [Particulate Matter co-treated with the compound]] which results in increased expression of PGLS mRNA (PMID 29432896)
- [Gasoline results in increased abundance of [Particulate Matter co-treated with the compound]] which results in increased expression of PGLS mRNA (PMID 29432896)
- [[Gasoline co-treated with 1-Butanol] results in increased abundance of [Particulate Matter co-treated with the compound]] which results in decreased expression of PHACTR3 mRNA (PMID 29432896)
- [[Gasoline co-treated with Ethanol] results in increased abundance of [Particulate Matter co-treated with the compound]] which results in decreased expression of PHACTR3 mRNA (PMID 29432896)
- [[Gasoline co-treated with isobutyl alcohol] results in increased abundance of [Particulate Matter co-treated with the compound]] which results in decreased expression of PHACTR3 mRNA (PMID 29432896)
- [Gasoline results in increased abundance of [Particulate Matter co-treated with the compound]] which results in decreased expression of PHACTR3 mRNA (PMID 29432896)
- [[Gasoline co-treated with 1-Butanol] results in increased abundance of [Particulate Matter co-treated with the compound]] which results in increased expression of PHB2 mRNA (PMID 29432896)
- [[Gasoline co-treated with Ethanol] results in increased abundance of [Particulate Matter co-treated with the compound]] which results in increased expression of PHF5A mRNA (PMID 29432896)
- [[Gasoline co-treated with 1-Butanol] results in increased abundance of [Particulate Matter co-treated with the compound]] which results in increased expression of PHLDA1 mRNA (PMID 29432896)
- [[Gasoline co-treated with 1-Butanol] results in increased abundance of [Particulate Matter co-treated with the compound]] which results in increased expression of PHLDA3 mRNA (PMID 29432896)
- [Gasoline results in increased abundance of [Particulate Matter co-treated with the compound]] which results in increased expression of PHLDA3 mRNA (PMID 29432896)
- [[Gasoline co-treated with isobutyl alcohol] results in increased abundance of [Particulate Matter co-treated with the compound]] which results in increased expression of PHLDB2 mRNA (PMID 29432896)
- [[Gasoline co-treated with 1-Butanol] results in increased abundance of [Particulate Matter co-treated with the compound]] which results in decreased expression of PIP4K2A mRNA (PMID 29432896)
- [[Gasoline co-treated with Ethanol] results in increased abundance of [Particulate Matter co-treated with the compound]] which results in decreased expression of PIP4K2A mRNA (PMID 29432896)
- [[Gasoline co-treated with 1-Butanol] results in increased abundance of [Particulate Matter co-treated with the compound]] which results in decreased expression of PKP2 mRNA (PMID 29432896)
- [[Gasoline co-treated with Ethanol] results in increased abundance of [Particulate Matter co-treated with the compound]] which results in decreased expression of PKP2 mRNA (PMID 29432896)
- [Gasoline results in increased abundance of [Particulate Matter co-treated with the compound]] which results in decreased expression of PKP2 mRNA (PMID 29432896)
- [[Gasoline co-treated with 1-Butanol] results in increased abundance of [Particulate Matter co-treated with the compound]] which results in increased expression of PLA2G4B mRNA (PMID 29432896)
- PLA2G4C protein affects the reaction [the compound results in increased secretion of Fatty Acids] (PMID 21132278)
- [[Gasoline co-treated with 1-Butanol] results in increased abundance of [Particulate Matter co-treated with the compound]] which results in increased expression of PLAT mRNA (PMID 29432896)
- [[Gasoline co-treated with Ethanol] results in increased abundance of [Particulate Matter co-treated with the compound]] which results in increased expression of PLAT mRNA (PMID 29432896)
- [[Gasoline co-treated with isobutyl alcohol] results in increased abundance of [Particulate Matter co-treated with the compound]] which results in increased expression of PLAT mRNA (PMID 29432896)
- [Gasoline results in increased abundance of [Particulate Matter co-treated with the compound]] which results in increased expression of PLAT mRNA (PMID 29432896)
- [[Gasoline co-treated with 1-Butanol] results in increased abundance of [Particulate Matter co-treated with the compound]] which results in increased expression of PLAU mRNA (PMID 29432896)
- [[Gasoline co-treated with Ethanol] results in increased abundance of [Particulate Matter co-treated with the compound]] which results in increased expression of PLAU mRNA (PMID 29432896)
- [Gasoline results in increased abundance of [Particulate Matter co-treated with the compound]] which results in increased expression of PLAU mRNA (PMID 29432896)
- [[Gasoline co-treated with 1-Butanol] results in increased abundance of [Particulate Matter co-treated with the compound]] which results in increased expression of PLAUR mRNA (PMID 29432896)
- [Gasoline results in increased abundance of [Particulate Matter co-treated with the compound]] which results in increased expression of PLAUR mRNA (PMID 29432896)
- [[Gasoline co-treated with 1-Butanol] results in increased abundance of [Particulate Matter co-treated with the compound]] which results in increased expression of PLCH2 mRNA (PMID 29432896)
- [[Gasoline co-treated with Ethanol] results in increased abundance of [Particulate Matter co-treated with the compound]] which results in increased expression of PLCH2 mRNA (PMID 29432896)
- [[Gasoline co-treated with 1-Butanol] results in increased abundance of [Particulate Matter co-treated with the compound]] which results in increased expression of PLCXD1 mRNA (PMID 29432896)
- [[Gasoline co-treated with Ethanol] results in increased abundance of [Particulate Matter co-treated with the compound]] which results in increased expression of PLCXD1 mRNA (PMID 29432896)
- [[Gasoline co-treated with 1-Butanol] results in increased abundance of [Particulate Matter co-treated with the compound]] which results in increased expression of PLEC mRNA (PMID 29432896)
- [[Gasoline co-treated with isobutyl alcohol] results in increased abundance of [Particulate Matter co-treated with the compound]] which results in increased expression of PLEC mRNA (PMID 29432896)
- [Gasoline results in increased abundance of [Particulate Matter co-treated with the compound]] which results in increased expression of PLEC mRNA (PMID 29432896)
- [[Gasoline co-treated with 1-Butanol] results in increased abundance of [Particulate Matter co-treated with the compound]] which results in decreased expression of PLEKHA2 mRNA (PMID 29432896)
- [[Gasoline co-treated with Ethanol] results in increased abundance of [Particulate Matter co-treated with the compound]] which results in decreased expression of PLEKHA2 mRNA (PMID 29432896)
- [Gasoline results in increased abundance of [Particulate Matter co-treated with the compound]] which results in decreased expression of PLEKHA2 mRNA (PMID 29432896)
- [[Gasoline co-treated with 1-Butanol] results in increased abundance of [Particulate Matter co-treated with the compound]] which results in increased expression of PLEKHG3 mRNA (PMID 29432896)
- [[Gasoline co-treated with Ethanol] results in increased abundance of [Particulate Matter co-treated with the compound]] which results in increased expression of PLEKHG3 mRNA (PMID 29432896)
- [Gasoline results in increased abundance of [Particulate Matter co-treated with the compound]] which results in increased expression of PLEKHG3 mRNA (PMID 29432896)
- [[Gasoline co-treated with 1-Butanol] results in increased abundance of [Particulate Matter co-treated with the compound]] which results in increased expression of PLEKHM2 mRNA (PMID 29432896)
- [[Gasoline co-treated with 1-Butanol] results in increased abundance of [Particulate Matter co-treated with the compound]] which results in increased expression of PLK2 mRNA (PMID 29432896)
- [[Gasoline co-treated with isobutyl alcohol] results in increased abundance of [Particulate Matter co-treated with the compound]] which results in increased expression of PLK2 mRNA (PMID 29432896)
- [[Gasoline co-treated with 1-Butanol] results in increased abundance of [Particulate Matter co-treated with the compound]] which results in decreased expression of PLK4 mRNA (PMID 29432896)

Compound: Polycyclic Aromatic Hydrocarbons (MeSH D011084)
